SNPs in miRNAs and Target Sequences: Role in Cancer and Diabetes
SNPs in miRNAs and Target Sequences: Role in Cancer and Diabetes. Yogita Chhichholiya, et al. Front Genet. 2021;12:793523. PMC8673831, F3

SNPs reported in seed sequence of miRNA involved in diabetes: (A) miR146a with SNP rs2910164 (C>G) raises vascular complications caused by upregulation of inflammatory factors (TNF associated factor 6 and IL1 associated kinase 1) in endothelial cells and induces apoptosis in pancreatic β-cells via NF-kB mediated pathway. (B) Reduced expression of miR499a due to SNP rs3746444 (A>G) provokes mitochondrial stress, impairs insulin signaling via PTEN mediated pathway, and promotes hepatic insulin resistance. (C) The miR124 rs34059726 (G>T) creates complimentary sequence for INSR; causing failure to transport GLUT4 transporter vesicle to outer membrane. This SNP also inhibits glycogenesis process via GSK-3β activation. (D) miR-3188 with rs7247237 (C>T) inhibits PI3K/AKT pathway dysregulating protein synthesis. Its target genes overexpression (GSTM1 and TRIB3) curtails nitric oxide pathway which increases vascular complications and induces β-cell apoptosis.

Candidate Homo sapiens genes, from OCR of the figure and alias matching: TNF, MIR146A, PTEN, IRS1, INSR, MTOR, MIR3188, GSTM1, TRIB3
Candidate Mus musculus genes, from OCR of the figure and alias matching: Il1, Tnf, Pten, Irs1, Insr, Mtor, Gstm1, Trib3
